FAA1 (Long-chain-fatty-acid--CoA ligase 1, P30624), Saccharomyces cerevisiae S288c
============================================================

Lipid metabolism enzyme curated in SwissLipids (SLP:000000132). Curated reactions: 11.

1. ATP + (9Z)-octadecenoate + CoA => (9Z)-octadecenoyl-CoA + diphosphate + AMP (RHEA:33608)
2. CoA + ATP + hexadecanoate => hexadecanoyl-CoA + diphosphate + AMP (RHEA:30752)
3. ATP + CoA + (9Z)-hexadecenoate => diphosphate + (9Z)-hexadecenoyl-CoA + AMP (RHEA:33648)
4. ATP + CoA + tetradecanoate => AMP + diphosphate + tetradecanoyl-CoA (RHEA:33620)
5. (9Z)-tetradecenoate + ATP + CoA => diphosphate + AMP + (9Z)-tetradecenoyl-CoA (RHEA:33644)
6. ATP + CoA + (9Z,12Z)-octadecadienoate => AMP + diphosphate + (9Z,12Z)-octadecadienoyl-CoA (RHEA:33652)
7. dodecanoate + ATP + CoA => dodecanoyl-CoA + diphosphate + AMP (RHEA:33624)
8. CoA + pentadecanoate + ATP => pentadecanoyl-CoA + AMP + diphosphate (RHEA:44077)
9. ATP + undecanoate + CoA => undecanoyl-CoA + AMP + diphosphate (RHEA:44081)
10. CoA + heptadecanoate + ATP => heptadecanoyl-CoA + AMP + diphosphate (RHEA:44085)
11. CoA + ATP + octadecanoate => AMP + octadecanoyl-CoA + diphosphate (RHEA:33616)